Organism: Betapolyomavirus hominis
Specific function: Promotes efficient viral genome replication by accelerating both G1 and S phase progression of the cell cycle. Inhibits host PP2A by binding to the A subunit, thereby displacing lower affinity regulatory B subunit. Inactivation of PP2A in turn results in the transactivation of cyclin A and cyclin D1 promoters. Late during the infection cycle, ST may induce dephosphorylation of host MTOR, leading to the inhibition of cap-dependent translation. May establish and maintain high levels of viral genomes during persistent infection in cell culture.
Domains: Papo_T_antigen (PF02380)

Associated metabolites
Cyclin D1

Gene Ontology
Biological process: viral reproduction
Cellular component: host cell cytoplasm; host cell nucleus
Molecular function: metal ion binding

References
PMID 229976, PMID 228391, PMID 6246273, PMID 228246

Protein: Small t antigen (gene (REFSEQ) HUMAN POLYOMAVIRUS 1; SMALL T ANTIGEN, UniProt P03082, HMDBP12775); also called ST, ST-AG